Organism: Pseudomonas paraeruginosa (strain DSM 24068 / PA7) (Pseudomonas aeruginosa (strain PA7))

Member: Fructose-1,6-bisphosphatase class 1, gene fbp (PSPA7_5843), UniProt A6VDM7, EC 3.1.3.11
  beta-D-fructose 1,6-bisphosphate + H2O = beta-D-fructose 6-phosphate + phosphate [RHEA:11064]
  Cofactors: Mg(2+)
  Location: Cytoplasm
  Evidence for the pathway: by sequence model
Member: Phosphoenolpyruvate carboxykinase (ATP), gene pckA (PSPA7_5935), UniProt A6VDW7, EC 4.1.1.49
  oxaloacetate + ATP = phosphoenolpyruvate + ADP + CO2 [RHEA:18617]
  Cofactors: Mn(2+)
  Location: Cytoplasm
  Function: Involved in the gluconeogenesis. Catalyzes the conversion of oxaloacetate (OAA) to phosphoenolpyruvate (PEP) through direct phosphoryl transfer between the nucleoside triphosphate and OAA.
  Evidence for the pathway: by sequence model
Member: Glucose-6-phosphate isomerase, gene pgi (PSPA7_5449), UniProt A6VCI8, EC 5.3.1.9
  alpha-D-glucose 6-phosphate = beta-D-fructose 6-phosphate [RHEA:11816]
  Location: Cytoplasm
  Evidence for the pathway: by sequence model
Member: Triosephosphate isomerase, gene tpiA (PSPA7_5468), UniProt A6VCK5, EC 5.3.1.1
  D-glyceraldehyde 3-phosphate = dihydroxyacetone phosphate [RHEA:18585]
  Location: Cytoplasm
  Function: Involved in the gluconeogenesis. Catalyzes stereospecifically the conversion of dihydroxyacetone phosphate (DHAP) to D-glyceraldehyde-3-phosphate (G3P).
  Evidence for the pathway: by sequence model

Pathway: gluconeogenesis (carbohydrate biosynthesis) in Pseudomonas paraeruginosa (strain DSM 24068 / PA7) (Pseudomonas aeruginosa (strain PA7)).
